KLF10: innate immunity interactions
Curated in InnateDB. Organism: Homo sapiens.

NME2 physically associates with KLF10 promoter (physical association; KLF10 DNA). chromatin immunoprecipitation assay, epithelial cell of lung, lung adenocarcinoma cell line, PMID 25249619